Organism: Saccharomyces cerevisiae S288c
Source: YEASTRACT+ (part 3 of 6)
Targets: 6108 genes: 541 with DNA binding evidence, 6076 with expression evidence, 509 with both
Sign: positive means that the factor raises the gene's expression

LYS21, HSK3, YLR410W-A, ERI1, YML039W, YML040W, GIP2, YNL284C-A, YOL103W-B, YOR142W-B, YOR343W-B, YRF1-8, YPL257W-A, YPL257W-B, YPR158C-D, YPL060C-A, YPR137C-B, YPR137C-A, YPR158C-C, YBL005W-A, YBL101W-B, YDR210C-D, YDR261C-D, YHR214C-C, YML045W-A,
YMR046C, YMR050C, YPR158W-B, YKR035C, YLL047W, YLR154W-A

Microarray analysis - WT vs TF Deletion (indirect evidence; Salin 2008, PMID 18627600). Strain BY4742. Condition: Grown in YPD medium at 30 ºC to and A600 of 0.5. Sodium selenite (1 mM) treatment for 60 min. Transcription factor gene deletion. Genes positively regulated (1430):
PAU8, YAL064W-B, PBY1, RXT2, YBR096W, VPS15, MMS4, IML3, YBR116C, YBR124W, VMA2, ATG14, SHE3, YBR137W, ATG42, ARA1, RPB5, UBS1, POP7, PEX32, SWD3, DTR1, SMP1, YPC1, PCH2,
YBR191W-A, MED8, DER1, MCM7, DUR12, HPC2, MCX1, AAG1, THI2, VVS1, YBR242W, ALG7, ENP1, SPO23, RIB5, SHM1, YPT10, SDH8, EFM2, UBX7, RIF1, YBR277C, DPB3, SAF1, YBR284W,
SNF5, BSD2, CTP1, PHO89, VBA3, YCL068C, HMLALPHA2, HMLALPHA1, YCL065W, MRC1, KAR4, PBN1, PDI1, GLK1, ATG22, GRX1, FRM2, KCC4, DCC1, PGS1, YCL002C, RER1, MRPL32, CIT2, YCR006C,
SAT4, ADY2, ADP1, PGK1, RBP95, HTL1, PMP1, FEN2, YCR038W-A, YCR043C, RRT12, RSC6, YIH1, TAH1, YCR064C, ATG15, RSA4, SSK22, AHC2, TRX3, ABP1, MSH3, CDC39, YCR097W-A, GIT1,
YCR099C, YCR102C, HXT15, SHS1, HBT1, GLE1, ACK1, ASF2, ARF1, RPL35A, RBS1, AIT1, DLD1, NRP1, CDC9, YDL144C, ARF2, RPP1B, VCX1, CDC48, SNA4, YDL118W, KIN28, QRI7, DUN1,
RPN6, SRP14, NUR1, MDH3, RXT3, YDL071C, IDP1, UBC9, SYO1, NPC2, MRP10, SIR2, BSC1, PUS9, GPR1, PRP9, MRX9, OSH2, YDL009C, RPT2, ATP16, MCD1, RMD1, YRB1, DAD1,
REG1, LYS14, YDR034C-A, CPP3, EHD3, ENA2, BAP3, CDC34, UBC5, MAK21, OCA6, DOS2, DOA4, PPH3, SHU2, TFB5, RRP8, YDR094W, YDR095C, YDR109C, DPB4, KIN1, MTC5, VPS61, SAN1,
SWI5, NUM1, RPA14, SAC3, RSM24, CSN9, NVJ3, SCC2, SLY1, HST4, CAB5, RKM2, YDR199W, YDR203W, TCP1, YDR220C, PRP42, VHS1, YDR248C, PAM1, CTA1, DIN7, HEL2, CCC2, GLO2,
RNH202, MRX10, MGP12, NSE3, YDR290W, HRQ1, HDA2, SUR2, PRO1, RSC3, HNT2, IPK1, HIM1, SWA2, DAD4, MRPL35, UTP4, YCG1, YDR327W, SKP1, UBX5, MSN5, YDR340W, YDR341C, HXT7,
YDR344C, YPS7, CDC40, ESF1, VPS74, ARH1, ARO10, EFT2, CIN10, SAC7, UBA2, IAT4, RPT3, HPT1, RPB7, MRP20, ADE8, RRP17, RAD30, ARO80, TIF35, NPL3, APT2, YDR444W, ECM11,
UTP6, PPN1, TSA2, YDR455C, SPP41, PKH3, YDR467C, RPL27B, PRP3, SNM1, KRE2, MZM1, ITR1, PSP1, EMI2, FPR2, URC2, KRE28, FIT1, STL1, PAD1, YEL075C, YEL067C, SIT1, PRB1,
RML2, PAU2, TCA17, IES6, GDA1, YEF1, UTR2, CYC7, SPF1, RIP1, PXP1, MMS21, NPP2, YEA6, IRC22, MNN1, SEC3, PRP22, BUD25, BIM1, ISC1, YAT2, GCD11, CHO1, SMB1,
FIR1, ZRG8, ARB1, PHM8, KRE29, YEN1, SAP1, CAJ1, PIC2, FCY2, RPL34A, CEM1, THO1, MOT2, ARG56, ALD5, SER3, AIM10, DOT6, TSC11, SHC1, YER097W, PRS2, NUP157, GLE2,
SLX8, RPL23B, SHO1, AVT6, DSE1, RPS26B, YER135C, GDI1, YER137C, MAG1, YER152C, PET122, OXA1, PAB1, RAD24, DMC1, YER189W, YFL067W, YFL064C, YFL063W, DDI3, AAD16, AGP3, DAK2, YFL051C,
ALR2, SWP82, RGD2, FMP32, SEC53, TUB2, HAC1, AGX1, HSP12, WWM1, SEC4, VTC2, MSH4, SPB4, LOC1, FAB1, RPL2A, RPL29, PHO4, RSC8, RMD8, HXK1, YFR054C, YPS5, ZRT1,
RAI1, KAP114, HAP2, MTO1, ADE57, SEC15, EMC4, SHE10, NIF3, SKI8, MIG2, SIP2, CHC1, POX1, YGL204C, YIP4, GCN1, YGL185C, MND1, MPT5, YGL176C, XRN1, SUT1, ARI1, PEX14,
NUT1, INO80, RPL9A, RRT6, HUL5, FLC3, YGL138C, MET13, RPS2, NAB2, PRP43, NSA1, YGL108C, RMD9, YGK1, TOS8, YGL088W, SCY1, MIY3, RPL7A, YGL074C, AFT1, RPB9, MRH4, PKP2,
OLE1, YGL042C, YGL041C, HEM2, PNC1, CWH41, ALK1, CKB1, ATE1, ERG4, SCL1, PMA1, PMC1, COG7, RPN14, CDH1, ERP6, MSB2, YGR025W, YGR026W, RPS25A, GSC2, YGR039W, NQM1, YGR064W,
GID10, PAC10, MRP13, CTT1, NNF2, VAS1, YGR122W, PPT1, YGR127W, FHN1, CAF130, LSB1, BTN2, THI4, ENP2, RSR1, RTS3, MRPS35, CBP4, YGR176W, YGR182C, FYV8, YGR201C, YCH1, TRX2,
ZPR1, GPI1, SMI1, BNS1, YGR237C, LSC2, RIE1, ENO1, YGR265W, YGR266W, YTA7, YGR273C, CWC22, PXR1, BGL2, ERV29, ZUO1, BIO2, MAL11, PAU12, PXP3, ECM34, VMR1, ECM29, RIM101,
YHL026C, RIM4, PRS3, YHL008C, STE20, SHU1, YHL005C, MRP4, RPL14B, TCD1, TIM10, STP2, SOD2, TDA3, RPL27A, ARD1, ARG4, MAS2, DAP2, NEL1, DOG2, DOG1, INM1, SMF2, YHR054C,
PAN5, SSF1, DYS1, PCL5, ERG7, QNS1, KSP1, RTC3, RPF1, GAR1, TRA1, KIC1, ERP5, COX23, TOM71, ANS1, FUR1, ECM14, ARO9, YHR138C, SPS100, RTT107, LAM1, MPC2, DNA2,
PRP8, MTG2, YHR173C, ENO2, SVP26, GND1, SSP1, PFS1, ERG9, RIX1, AIM46, SMN1, MNL1, SET5, FLO5, YHR212C, YHR214W, YHR217C, YHR219W, SDL1, AIM20, GUT2, RRD1, RPL40A, SLN1,
ATG32, CCT2, TAO3, KGD1, QDR1, PRM5, HIS5, SEC24, XBP1, ICE2, AIR1, THS1, RPN2, SER33, PCI8, RNR3, EFM4, YRB2, ARC15, YIL059C, VHR1, YIL054W, NEO1, AGE2, APQ12,
PDR11, SGN1, DJP1, RPR2, MET28, SEC11, INA22, DAL1, DAL3, HYR1, PAU15, IMA5, HXT8, YJL213W, PEX2, RCY1, ECM25, SOP4, RPL39, MNN5, RPL17B, SWI3, TOH1, ERG20, HAL5,
YJL163C, JJJ2, HSP150, YJL156W-A, VPS35, INO1, DAS1, RPA34, YAK1, YUR1, GLG2, LCB3, GCD14, YJL120W, ASF1, CCT7, UTP10, YJL107C, BCK1, YJL015C, CCT3, VTC4, AVT1, MPP10, PEX39,
ESS1, SSC1, CDC8, RPA12, CCT5, RFC2, OPI3, EAF6, RPL43B, YJR096W, AIM25, SOD1, ADO1, YJR114W, DMO1, ATP2, TIM8, HIR3, IPA1, MGM101, RPS4A, YJR149W, YJR154W, AAD10, COS5,
FRE2, UBA1, ADD66, LOS1, MNN4, MIA40, PXA2, PRS1, COY1, ZRT3, EBP2, YKL169C, PIR3, KDX1, SRP102, AVT3, TGL1, CTK1, YKL131W, YKL123W, DGR2, OAC1, VPH2, PRR1, KTI12,
SLD2, APE1, YPF1, YKL097C, YJU2, BUD2, YKL091C, MIF2, SRX1, HOT13, VMA5, PSG1, STB6, YKL066W, YKL063C, YKL053W, ASK1, SFK1, PRI2, SPC42, PTM1, RGT1, AIM26, YKL036C, TTI1,
TCD2, GPX1, SKA1, RAM2, ATP7, UFD4, MRT4, YKR005C, TOF2, YKR018C, RQT4, SAP190, CAF4, SHB17, PLN1, HFL1, DYN1, RPS21A, TIF1, LAS1, CCP1, BET3, YKR073C, ECM4, MSA2,
VPS501, TRZ1, PXL1, PCK1, BAS1, SIR1, FLO10, YLL067C, YLL066C, MHT1, MMP1, GTT2, HSU1, JLP1, YLL056C, YLL053C, AQY2, LDB18, RRT7, FRA1, TPO1, ISA1, HSP104, HIF1, PSR1,
RTT109, NOC3, NSE1, POM34, UBR2, SMF3, PAU23, AFB1, RPS0B, IES3, MNL2, SHM2, BUD28, PER33, SND2, RFU1, BUD20, EMP46, SRL2, SMC4, XDJ1, GIS3, APC9, REA1, MSL5,
DCN1, ZRT2, STM1, YLR152C, ACS2, YLR156W, ASP3-2, YLR161W, SHH4, RPS31, IDP2, TFS1, SAM1, SKG3, UPS1, NMT1, YLR198C, COQ9, CLB4, YLR217W, CCC1, RSA3, UTP13, BNA5, YLR232W,
EST1, FAR10, IRC20, RCK2, SYM1, YLR252W, LCB5, VPS63, TMA7, RPS28B, ECI1, YLR287C, YLR294C, YLR297W, YLR302C, YLR311C, ATG39, SPH1, CDC3, PEX30, YLR339C, GAS2, YLR345W, LUG1, TAL1,
GRX8, YLR365W, ELO3, SMC6, CCW14, ATP10, CST9, VPS33, AFG2, SKI2, DUS3, GAG1, INA1, YLR415C, CDC73, URA4, DCK1, YLR428C, CAR2, LSM3, RPS1A, FPR4, HMG2, GAB1, YLR464W,
YML133C, ERO1, NGL3, BUL2, ZDS2, TSL1, UTP14, RPM2, YML089C, YML084W, YML082W, TDA9, CFF1, CPR3, BET5, WAR1, HMG1, ITT1, ERV41, ORC1, MFT1, OGG1, SML1, SUR7, GAL80,
YML047W-A, NDC1, CVM2, PSP2, TRM9, RAD33, VRL1, MAC1, EIS1, IMP2, ARA2, IOC4, YMR052C-A, STB2, AAC1, ARG7, RIM9, MOT3, TVP18, ABF2, SDD2, ISF1, PDL32, VBA1, YTA12,
YMR090W, NPL6, CTF13, SNZ1, SRT1, MED11, MGR3, ASC1, SPC24, JLP2, REC114, YMR141C, NDE1, LDO16, RIM13, AIM36, SIP18, ECM5, CTL1, YMR181C, HSC82, GYL1, RPL36A, YMR196W, VTI1,
ERG2, TOM40, INP1, PFK2, YMR206W, MGL2, CEF1, GAS3, GUA1, ORA1, BCH1, RPL20A, RKR1, HOR7, COX7, YMR262W, PPA2, RRN9, URA10, ZDS1, PRM15, AEP2, NGL2, ABZ2, YMR294W-A,
LCB1, PRC1, LIP1, UBP15, UPA2, GLC8, DIA1, YMR316C-B, YMR317W, ADH6, ERR3, AAD14, VNX1, ABH1, EMW1, ZIM17, MON2, CAF40, YNL285W, HCH1, ERG24, PRM1, YNL276C, IST1, YIF1,
ATX1, FOL1, TEX1, RPA49, SLA2, ATG2, ZWF1, LAP3, BNI4, ATG4, POP1, PPN2, MER1, SPS19, PSY2, NNR1, YNL198C, DUG3, YNL190W, SRP1, YNL184C, MDG1, RPL42A, CUZ1, YNL150W,
PGA2, MEP2, TOM22, NRK1, TEP1, ESBP6, NCS2, CYB5, POL1, YNL095C, YNL092W, NST1, TCB2, SAL1, SWS2, LAT1, RPL16B, SUN4, GCD10, YNL058C, ALG11, SLM2, YNL043C, NCE103, HHF2,
KTR5, YNL028W, HDA1, ARK1, YNL011C, PYP1, LST8, DOM34, RPC34, URK1, YNR014W, RCF2, ALG12, EGO4, ZRG17, COQ2, TRM112, FPK1, HOL1, BIO5, PUL4, BSC5, PDR18, PAU6, ENB1,
CTR9, NOP8, PPM2, ARG8, PFK27, GAS4, YGK3, TRM13, HRP1, YOL118C, SKM1, NDJ1, IZH4, TRM10, DUF1, ATG34, BRX1, SDH5, MET22, CRT10, ARG1, GPM3, PSH1, NTG2, YOL036W,
MSE1, LAG2, IRC10, YOL014W, HTZ1, PHO80, SLG1, YOR008W-B, YOR012W, YOR013W, HSP10, DDL1, AHC1, YOR024W, HST3, EXO1, GLO4, WHI2, RAT1, YOR053W, VHS3, NOB1, SLD7, CYT1, MSA1,
GYP1, NRT1, BUD21, OST3, RPS7A, RAS1, OST2, TRS33, RPT5, YOR121C, UBP2, IAH1, AFI1, ORT1, YOR131C, IDH2, SIA1, ELG1, PNO1, MRPL23, ATG40, ISN1, MTR10, DDP1, SEY1,
MED4, HEM15, ULS1, BFR1, YOR200W, RET1, MGM1, RUD3, MCT1, DSC3, RPB8, IRC13, MET7, ENV9, TMA16, HNT3, DSE3, FSF1, YTM1, TPO4, HEM4, YOR283W, HUA2, RDL1, MPD1,
YOR289W, RRS1, TIM18, MUM3, RAX1, YOR302W, ISW2, BIL1, YOR309C, NOP58, RPL20B, SPS4, COT1, GNT1, LDB19, FRT1, RPA190, YOR342C, REV1, PUT4, MNE1, SOG2, MSC6, SCP1, RAD17,
MRS6, NDD1, YOR376W, YOR379C, YOR385W, PHR1, HSP33, ERR1, YRF1-7, YPL277C, SAM3, YPL261C, CUB1, BBP1, YAH1, GAL4, YPL247C, RVB2, YPL229W, CET1, ALG5, PCL8, LEA1, TYW1, CSM4,
RPL7B, RSA1, GUP2, MF(ALPHA)1, YPL185W, PPQ1, MRX4, ATG29, SET6, CDC60, PET20, PRM4, PEP4, YPL150W, PXA1, NOP53, YPL136W, RPL5, TAF14, RNY1, VPS30, DBP1, CAR1, ELP4, SSU1,
GLR1, SEC16, BRO1, SEN54, RPL21B, YPL077C, GPI2, CWC27, GRX5, LCL1, OAZ1, ARL3, DIG1, YPL039W, EGD1, PHO85, TRM44, SUV3, MET12, RAD1, SWI1, HST2, CIP1, YPR002C-A, AIM45,
SUT2, CMR3, ATP20, SDD4, NTO1, ARP7, THP3, YPR050C, MAK3, JID1, YPR063C, ROX1, UBA3, HOS1, YPR074W-A, YPR078C, MRL1, DIB1, SRP54, LEC1, TMH18, MRPL51, FHL1, COG4, PIS1,
YPR123C, NAT3, NOC4, NCE102, YPR150W, CUR1, SGV1, TIF3, JIP5, BSP1, YPR172W, YPR177C, MLC2, RPC82, HPA2, OPT2, YPR195C, YPR196W, YPR197C, SGE1, OLI1, Q0142, SCEI, Q0297, BDH2,
BDH1, ECM1, RBG1, YAL034C-B, MTW1, SAW1, CCR4, LDS1, ERP2, RFA1, SEN34, PAU7, DFP1, KTD1, PRM9, SWH1, YAR060C, YAR069C, IMD1, YBL107W-A, MIX23, RTG3, ECM21, BNA4, YBL094C,
RPL23A, ALG3, YBL081W, PET112, NUP170, ATG8, AAR2, KTI11, YBL065W, PRX1, YBL062W, PTH2, RRT1, COR1, MRPL16, POL12, STU1, YBL029C-A, YBL028C, LSM2, APN2, RRN6, FMT1, ALK2, COQ1,
HHF1, YBR013C, GRX7, GAL1, CHS3, YBR027C, YBR032W, CSG2, FMP23, YBR051W, YBR053C, YRO2, YBR064W, ECM2, TIP1, YBR071W, HSP26, RDH54, RPG1, TEC1, KHA1, ARP4, SCP160, PRY3, IRC8,
MTR4, RTT101, AIM22, MAD2, YCL019W, CSH1, YER160C, YGR161C-D, YGR038C-A, YGR038C-B, YAR010C, YGR109W-B, YIL080W, YIL082W-A, YJR028W, LYS21, YLR157C-A, YLR227W-A, YLR256W-A, YML039W, YMR045C, YOL103W-A, YOR343W-B, YOR343W-A, YPR137C-A,
YBL101W-A, YBR012W-B, YDR261W-A, YLR410W-B, YMR051C

Microarray analysis - WT vs TF Deletion (indirect evidence; Salin 2008, PMID 18627600). Strain BY4742. Condition: Grown in YPD medium at 30 ºC to and A600 of 0.5. Sodium selenite (1 mM) treatment for 80 min. Transcription factor gene deletion. Genes negatively regulated (2330):
PAU8, SEO1, YAL066W, YAL065C, YAL064W-B, TDA8, FLO9, YBR089W, YBR090C, TIM12, PHO3, PHO5, MMS4, YBR099C, FES1, EXO84, YBR103C-A, SND3, YSA1, CYC8, YBR116C, TKL2, MRPL36, ATG14, SHE3,
CCZ1, AGP2, HSL7, YBR134W, MEC1, YBR137W, ATG42, BMT2, MAK5, SUP45, ADH5, MRPS9, RTC2, YSW1, TBS1, SPP381, CNS1, AMN1, UBS1, NPL4, SEC66, SMY2, UMP1, ECM31, FZO1,
RPS6B, MBA1, PCH2, GDT1, NTC20, RPS9B, YBR191W-A, RIM2, MSI1, YBR197C, KTR4, BEM1, KTR3, FTH1, ERV15, NGR1, SDS24, HPC2, PYC2, PDB1, PCS60, TDP1, YBR224W, YBR225W, YBR226C,
OM14, SWC5, PBP2, ARC40, PRP5, AAG1, ERT1, GPX2, ISW1, ENP1, SRB6, TRS20, MTC4, RCF3, RGD1, TAE1, MIC12, TSC10, REI1, EFM2, HSM3, RIF1, DPB3, SSH1, YBR287W,
VBA2, SUL1, MAL32, YBR300C, VBA3, FYV5, MIC10, KAR4, PBN1, SPS22, POF1, EMC1, GFD2, GRX1, LSB5, MXR2, STE50, HBN1, YCL023C, NFS1, BUD3, GBP2, CWH36, YCL001W-A, CDC10,
YCP4, YCR006C, RVS161, ADY2, ADP1, POL4, CWH43, YCR018C-A, HSP30, YCR022C, YCR023C, YCR025C, SNT1, ELO2, RRP43, RBK1, MATALPHA2, MATALPHA1, YCR041W, PER1, RRT12, ACL1, RSC6, YIH1, TVS1,
ATG15, RSA4, SOL2, ERS1, FUB1, PAT1, TRX3, YCR085W, YCR090C, CDC50, HMRA2, GIT1, YCR101C, YCR102C, YCR102W-A, PAU3, YDL247W-A, THI13, YDL241W, ADY3, SSB1, YDL228C, SHS1, FMP45, YDL221W,
RRI1, GDH2, PRR2, NOP6, UGA4, CWC2, NHP2, YCX1, RTN2, TRM8, YDL199C, SNF3, NUS1, ARF1, RBS1, PPH22, RPL41A, PCL9, DLD2, YDL177C, GID12, GLT1, FAP7, CDC36, CDC9,
YDL162C, STE7, DMO2, CMR1, CLB3, MSH5, NOP14, RPN5, YDL144C, CRD1, SCM3, RGT2, RPL35B, PPH21, STF1, YDL124W, SNA4, EXP1, HEM25, YDL118W, NUP84, TMA17, NSE4, QRI1, POL3,
GET3, BUG1, SNU23, PMT1, PMT5, ASM4, LUC7, YDL085C-A, RPP1A, MRK1, VAM6, RXT3, RPL31A, AHK1, CBS1, YDL062W, RAD59, USO1, MBP1, PSA1, MTF2, YDL032W, ARP2, MRX9, RTK1,
DIA3, YDL023C, GPD1, GPM2, RPN4, OSH2, YDL016C, NOP1, SLX5, YDL011C, GRX6, PTC1, RCR2, SOK1, RPL4B, PSF1, KCS1, GCV1, FAL1, ATG31, SES1, RPS11A, PST2, LYS14, YDR034C-A,
ARO3, EHD3, KRS1, ENA1, RSM10, NRG1, HEM13, DET1, DBF4, PST1, EMC10, YOS9, AIM7, RPS13, PAA1, TPS2, SHU2, TFB5, AFR1, SLU7, ILT1, UBC13, GIS1, BMH2, YDR102C,
SPO71, TRS85, FOB1, ALT2, MRX14, APC4, VBA4, TRM1, SWF1, YDR131C, CCW22, YCF1, HPR1, MTQ2, MKC7, TAF12, YDR149C, CTH1, GIR2, YDR154C, YDR157W, SAC3, ACL4, SEC1, TRM82,
TAF10, CDC37, HSP42, SUP35, ARG82, HMO1, RSM24, UBC1, CDC1, SLY1, REF2, SPC19, EBS1, CPP2, GCD6, RAD9, SPR28, HTA1, SIR4, PCF11, COX20, RTN1, LYS4, PRP42, MRPL7,
SEC26, SNU56, AMD2, PRP28, MNN10, RMD5, RKM4, HSP78, YAP6, SWM1, PEX10, CIA1, MSW1, PMP3, RNH202, RRP45, PHM6, GCN2, RTT103, HRQ1, SRP101, DPL1, MHR1, SUR2, ATP5,
BFR2, RSC3, CPR5, PMT7, TFB1, IPK1, MCM21, ASP1, TIM11, PEP7, PEX3, GPI8, RQC1, MRX8, YDR338C, YDR341C, HXT3, MRP1, ATP22, SBE2, YPQ2, TRR1, YDR355C, CNL1, GGA1,
ESC2, SEM1, CDC40, MOR1, VPS74, FRQ1, BCS1, ATP17, LSM6, RGA2, SDH6, NKP1, RVS167, SHE9, SXM1, DIT2, DIT1, MRP20, DFM1, RRP17, YDR413C, ERD1, RPL12B, HKR1, DYN2,
SNX41, RPN9, YDR433W, GPI17, PPM1, PPZ2, GPI19, DOT1, APT2, YDR445C, UTP6, RPS18A, NHX1, TOM1, PFA5, MRPL28, STP1, PKH3, YDR467C, RPL27B, TRS31, JIP4, YDR476C, PEX29, CWC21,
VPS60, RIB3, IZH1, RSM28, PUF6, PLM2, LPP1, GIN4, YDR509W, EMI1, GRX2, YDR514C, EUG1, AGE1, SNA2, YDR526C, APA2, CAB1, HSP31, YDR541C, YEL077C, RMD6, DLD3, DSF1, HXT13,
YEL067C, CAN1, NPR2, CIN8, SOM1, PCM1, HAT2, RPL12A, MAK10, RML2, PAU2, TCA17, FRD1, GLY1, YEL045C, GTA1, UTR4, RAD23, UTR5, MTC7, MCM3, YEL028W, RIP1, PXP1, MMS21,
EDC3, VAC8, YEL008W, MIT1, YEA6, YEA4, NOP16, FMP52, NTF2, PRE1, FAA2, ISC1, GPA2, RPN3, SRB4, PRO3, YAT2, CHZ1, FIR1, YER034W, EDC2, HVG1, YER039C-A, GLN3, ERG28,
SPO73, ISD11, RSM18, HOM3, HIS1, FCY2, FCY21, FCY22, CEM1, RNR1, ALD5, PTP3, YER076C, ICP55, YER079W, AIM9, ILV1, AIM10, TRP2, YER091C-A, IES5, RAD51, UBC6, AST2, RPS8B,
RTT105, MAM1, GLE2, KAP123, BOI2, YER121W, GLO3, DSE1, LCP5, VFA1, GLC7, GDI1, EMP65, PEA2, MYG1, COG3, YER158C, BUR6, SPT2, RAD4, PAB1, CCA1, ADK2, RAD3, BRR2,
RAD24, GRX4, BMH1, ISC10, TOG1, YER186C, YER189W, YRF1-2, YFL068W, YFL067W, YFL064C, YFL063W, COS4, SNZ3, THI5, ALR2, EMP47, RGD2, SEC53, FET5, ACT1, YPT1, RPO41, MOB2, RPL22B,
HAC1, GYP8, BST1, BUD27, GAT1, PAU5, LPD1, SMX2, GNA1, MDJ1, YFL012W-A, IES1, WWM1, CDC4, SEC4, VTC2, SPB4, NIC96, SAD1, YFR006W, FAR7, UBP6, GSY1, AIP5, IGD1,
CSS2, ATG18, ROG3, LSB3, HIS2, ULI1, MET10, SMC2, QCR6, IRC5, SAP155, ERJ5, KEG1, IRC6, DUG1, KGD4, PRE4, YFR057W, PAU11, YPS5, YGL258W-A, VEL1, ADH4, FZF1, GUS1,
ANK1, CSE1, SAP4, SHE10, MTC3, SDT1, MDM34, CLG1, POX1, KEX1, MCM6, YIP4, MDS3, HOS2, YGL193C, IME4, STR3, MND1, GTS1, ATG1, YGL177W, YGL176C, BUD13, ROK1, HUR1,
PMR1, YRB30, YIP5, AIM14, LYS5, NUT1, TIP20, GPI10, MRM2, RPL1B, PCL10, YGL132W, CEG1, SCS3, MET13, MON1, COQ8, ARO5, YGL114W, NSA1, CUE3, YGL109W, MLC1, VPS73, RPL28,
YGL102C, YGK1, LSG1, SRM1, VPS45, SPC105, NBP35, LIF1, MF(ALPHA)2, MAD1, LCL3, MPC1, HSF1, YGL072C, YGL069C, NPY1, SGF73, MRH4, PUS2, PYC1, PKP2, SDS23, OLE1, PRM8, TIF4632,
RPT6, ALG13, YGL042C, OCH1, RPL24A, RPL30, TRP5, PGD1, YGL024W, STT3, JAC1, PUF4, SCL1, MPO1, LEU1, PMA1, ERG26, PEX31, STF2, NMA2, YGR011W, MCY1, YGR016W, UGA1, DPC29,
YGR022C, MTL1, THG1, ERV1, POP6, GSC2, YGR035C, CAX4, YGR039W, KSS1, BUD9, NQM1, YGR045C, TAM41, TFC4, SCM4, YGR050C, FMP48, YGR054W, MUP1, ERG25, COX18, YGR067C, ROM1, ENV11,
YGR073C, MRPL25, TWF1, CTT1, UTP22, DRN1, TPC1, ASK10, ESP1, TEL2, MDR1, NOP7, SRB5, VMA21, CLB1, CLB6, CLD1, SHY1, YGR114C, YGR115C, SPT6, NUP57, COG2, PPT1, YGR126W,
PHB1, PRE9, YGR137W, ECL1, GPC1, YGR151C, GTR2, YGR164W, PEX35, YIP1, RBG2, ATF2, PBP1, OKP1, RNR4, TIM13, UBR1, TYS1, TFG1, BUB1, YGR190C, HIP1, TDH3, XKS1, SNG1,
PCT1, TDA10, TOS2, HSV2, AZR1, AMA1, DIE2, BNS1, NAS6, MIC26, BRF1, SOL4, MGA1, PUP2, ENO1, MTM1, RAD2, TNA1, SAY1, HUA1, YGR269W, SLH1, EFG1, TAF1, RNH70,
PXR1, UPA1, MAL11, MAL12, YGR293C, YHL050C, YHL049C, COS8, ARN2, PXP3, YHL041W, YHL037C, WSC4, RIM101, SNF6, AIM17, YLF2, OTU2, YHL005C, HSE1, NEM1, DIA4, VPS29, SPO13, DED81,
YHR020W, RPS27B, ECM12, MYO1, RPN1, YHI9, ERC1, YHR033W, MSC7, SRB2, FSH1, YHR049C-A, CUP1-1, RSC30, CPR2, GIC1, RPP1, PAN5, SSZ1, RRP3, SSF1, HTD2, DYS1, ERG7, NOP10,
QNS1, PPE1, PTC7, NMD2, SAE3, LAM4, STE12, NAM8, YNG2, HXT4, AHT1, HXT1, YHR095W, HXT5, PAL2, BIG1, SBE22, GRE3, GGA2, YHR112C, BZZ1, COX23, TOM71, CIA2, EPT1,
NDT80, YHS7, YHR139C-A, YHR140W, RPL42B, RPC10, YHR145C, CRP1, PEX28, SPO12, TDA11, SOL3, PRP8, ENO2, FMO1, ROF1, IKI1, GPI16, PTH1, NVJ1, RPN10, RPS4B, SCH9, SKN7, SET5,
CRG1, IMD2, YHR217C, YHR218W, YIL177C, YIL174W, VTH1, IMA3, YIL165C, NIT1, AIM20, UBP7, VPR1, SSL2, CCT2, OM45, VHS2, RPL16A, ASG1, STH1, SIM1, POG1, RPI1, PRM5, SDP1,
DPH1, FYV10, PRK1, RSM25, YIL092W, UTP25, ICE2, AVT7, AIM19, YIL086C, RCI37, SEC28, RPN2, FIS1, EFM4, YRB2, SNP1, RGI2, GPP1, PKP1, TED1, CAP2, BCY1, YIL032C, SSM4,
YIL028W, IRR1, YIL025C, HIS6, VID28, TIR3, EST3, NAS2, YIA6, CFD1, SGN1, DJP1, IST3, PRI1, MSL1, DSN1, YIR020W-A, MRS1, YVH1, DCG1, LYS1, NRE1, IRC24, GTT1, YIR043C,
YJL225C, VTH2, IMA4, YJL218W, YJL215C, NCE101, YJL202C, PHO90, UBP12, YJL193W, RPS14B, ATP12, SWI3, RFA3, ASG7, YJL169W, ERG20, TPK1, JJJ2, FBP26, YJL150W, DAS1, ROQ1, IRC9, RPB4,
RPS21B, AIM23, URA2, YJL127W-A, SPT10, LSM1, ALB1, YJL118W, MDV1, PAM16, GSH1, LSB6, PHS1, YJL027C, RNR2, RRN7, APS3, MAD3, YJL012C-A, COX16, PRE3, POL31, MHO1, TDH2, MET3,
YJR015W, ILV3, YJR018W, RBH2, MLO127, GEF1, URB2, NUP85, POL32, ANB1, UTR1, BFA1, HIT1, YJR056C, PTK2, CBF1, MNN14, CCT5, ARP3, YAE1, HAM1, MIR1, YJR079W, AIM24, ACF4,
YJR084W, EMC2, GRR1, JSN1, BUD4, IME1, YUH1, VPS25, ADO1, LIH1, YMR1, NNF1, YJR114W, YJR115W, ATP2, RPS5, IML1, IPA1, YJR142W, DAN1, YJR154W, AAD10, YJR157W, YKL225W, SRY1,
URA1, TRP3, STE6, TOR2, PEX1, MST1, SDS22, DPH2, CNB1, HYM1, FAT3, ASH1, LOT5, PRS1, STE3, MRPL38, YKL169C, KKQ8, MCD4, PIR1, APE2, YKL153W, GPM1, MCR1, DBR1,
SDH1, RPT1, MRP8, OCT1, PMU1, RRN3, SSH4, SBA1, YKL115C, APN1, RAD27, KTI12, YKL107W, GFA1, APE1, UTP11, MTC2, CWP1, MBR1, CYT2, MDH1, YKL083W, SMY1, PSG1, YKL076C,
STB6, YKL070W, YNK1, YET1, MNR2, YKL063C, MSN4, MPE1, MDM35, YKL053W, ASK1, SFK1, CSE4, DCW1, PRI2, MMO1, PHD1, SPC42, NFU1, UGP1, YKL033W-A, IXR1, MAE1, GPX1, URA6,
SWD2, HCS1, PUT3, CCE1, UFD4, CAP1, RPL14A, AUR1, MRP17, MEH1, FOX2, FPT1, YPT52, YKR015C, NTR2, DBP7, SET3, YKR032W, YKR033C, CAF4, KAE1, YKR041W, UTH1, UIP5, YKR047W,
NAP1, FMP46, TRK2, MRS4, KTR2, TFA2, LAS1, GPT2, YKR070W, VPS501, NUP133, HBS1, OMA1, TGL4, SRP40, MLP1, ESL2, UBP11, FLO10, VBA5, GEX2, AYT1, MMP1, YLL059C, JLP1,
YLL056C, YCT1, COF1, RNP1, ENT4, PRP19, RIX7, IRC19, GPI13, TPO1, ISA1, SSA2, HIF1, YEH1, COX17, LMO1, MMM1, YLR001C, SSK1, TEN1, LOT6, PML1, MEU1, POM34, PSR2,
IZH3, SNF7, AAT2, ADE16, YLR031W, RSC58, SMF3, MLH2, RIC1, TRX1, PDC1, STU2, YLR046C, FRE8, IES3, SPT8, ERG3, FRS1, RPL22A, BUD28, MEF1, GAL2, SRL2, RAX2, ALT1,
IOC2, KIN2, CHA4, ICT1, MIM2, ERG27, SEN2, REA1, REX3, YLR108C, AHP1, YLR111W, CLF1, YPS3, YLR124W, YLR126C, CKI1, NHA1, RRN5, DPH6, ACF2, SPE4, SMD3, GID11, RNH203,
ASP3-1, YLR156W, ASP3-2, ASP3-3, ASP3-4, YLR162W, DPH5, CBF5, YLR179C, VTA1, TOS4, YLR184W, EMG1, MDL1, NCW2, NMT1, PWP1, YLR198C, PBA1, MSS51, ENT2, HRD3, ATG38, CRR1, CPR6,
YLR217W, MSC3, RSA3, UTP13, IFH1, YLR225C, ADY4, ECM22, YLR230W, GPN3, YEF3, CQD2, HSP60, LCB5, YPT6, TMA7, PDR8, BOP2, SEC22, DCS1, CMG1, YCS4, YLR279W, NNT1, YLR287C,
MEC3, YLR294C, YLR296W, YHC1, YLR302C, ACO1, CDA2, IMH1, CDC25, YLR311C, MRPL15, YLR317W, BUD6, JIP3, DIC1, NIT3, ILV5, RSC2, DCR2, STE11, ARC18, ROM2, ELO3, YLR374C, STP3,
YLR379W, REH1, VPS33, YLR400W, DUS4, RPL31B, VIP1, YLR416C, CDC73, ATG17, YLR428C, CRN1, SEN1, IMD3, TSR2, ECM30, LSM3, SEC39, SIR3, GMC2, SST2, YLR460C, PAU4, YLR465C, YRF1-4,
YRF1-5, RSC9, PGA3, TUB3, YML122C, GTR1, NGL3, DAT1, CTK3, BUL2, COQ5, ZDS2, YML108W, SEC65, MDM1, CAC2, YML099W-A, ARG81, TAF13, YML096W, YML094C-A, PRE8, RPM2, TUB1, DUS1,
BET5, TCB3, POB3, ITT1, SMA2, OGG1, CMP2, CYB2, YML053C, SUR7, RSE1, GSF2, CAT2, VPS71, YMD8, LFT1, CGI121, AMD1, RCF1, TSA1, YOX1, RPS17A, APT1, YML018C, PSP2,
TAF11, UBX2, SPT5, YML009C-A, ERG6, YAP1, GLO1, YPT7, MIX17, MVP1, TAF4, ADI1, CLU1, SEC59, ERG5, STB4, FMS1, UBC7, CSI1, PEX12, YMR027W, TAP42, RSF1, EIS1, YMR031W-A,
RCH1, IMP2, CCS1, ARG80, MCM1, NUP116, FAR3, STV1, YMR057C, FET3, SEN15, ARG7, UBX4, NAT4, MOT3, TVP18, ABF2, IRC21, SDD2, RCO1, SEC14, ISF1, SEG1, AIP1, SNO1,
MTG1, MUB1, YPK2, PGM2, HFD1, EUC1, MED11, FOL3, ASC1, SPC24, PKR1, EPO1, STO1, DLT1, SAS2, POM152, RIM11, SIP5, YMR141C, RPL13B, NDE1, LDO45, SWP1, IMP1, YIM1,
YMR153C-A, RIM13, MRPS8, YMR158C-A, CVM1, MSS11, DDR48, PAI3, FPY1, HSC82, SGS1, SPG5, YMR193C-A, YMR194C-A, ICY1, CIK1, CLN1, RAD14, ERG2, PFK2, HFA1, YMR209C, EFR3, GUA1, FSH2,
UBP8, ORA1, PEP5, FUS2, RNH1, COA6, GAD1, YMR253C, TIF11, CUE1, PRP24, ZDS1, RCE1, BUL1, NGL2, TDA1, NIP1, UPA2, ELP6, PRE5, YMR315W, YMR316C-A, FET4, YMR321C, YRF1-6,
YNL337W, SNZ2, THI12, RPD3, EGT2, VNX1, YNL319W, HXT14, PHA2, RFA2, SKP2, MRPS18, BXI1, MSB3, RFC3, SEC21, MRPL10, BOR1, GOR1, TOF1, ALP1, LYP1, PIK1, IST1, POL2,
ORC5, LTO1, SIP3, TEX1, NRD1, RAD50, RPA49, VPS75, NAR1, YTP1, SIN4, PDR16, JJJ1, SQS1, SSU72, ALG9, RAP1, MER1, SSB2, YNL208W, RIO2, YNL203C, SLZ1, CHS1, KAR1,
MRPL19, YNL184C, IPI3, RHO5, MRPL22, TDA7, NOP13, PSD1, FMP41, SKO1, YNL165W, RPL42A, CBK1, YGP1, NSG2, MEP2, AAH1, YNL140C, NAM9, EAF7, FPR1, YNL134C, CPT1, FAR11, ESBP6,
NAF1, NMA111, DMA2, YNL115C, RPC19, DBP2, YAF9, INP52, LEU4, MIC27, RAS2, PHO23, RPS7B, APP1, NST1, PMS1, MLF3, RPL16B, FKH2, RPL9B, SUN4, NOP2, ARP5, POR1, VAC7,
MSG5, COX5A, ALG11, LAP2, YIP3, YNL043C, BOP3, YNL040W, SIW14, HHT2, KTR5, SSN8, YNL019C, PUB1, SPO1, ASI3, SIS1, LST8, MRP7, ATO2, VPS27, LRO1, ACC1, ATP23, MPP6,
YNR025C, SEC12, ALG12, HUB1, EGO4, DBP6, AGA1, MSO1, LYS9, NOG2, ESF2, HOL1, BIO3, YNR061C, PUL4, YNR065C, DSE4, BSC5, HXT17, AIF1, COS10, YNR077C, YOL166C, AAD15, YOL163W,
YOL162W, YOL159C-A, HXT11, ZPS1, GRE2, YOL150C, PEX11, NOP8, RRP40, PPM2, YOL134C, HRT1, GAS4, ALR1, VPS68, TRM13, MCH4, RRI2, MSN1, MSB4, ZEO1, INO4, WSC3, YOL099C, SDD3,
COQ3, HMI1, MPD2, DUF1, MHF1, PHM7, ATG19, BRX1, NUF2, CRT10, MAM3, GPD2, THI20, AIM39, DDR2, RRT8, LDS2, YOL036W, OPI10, SIL1, YAP7, TAT2, TLG2, HRD1, HTZ1,
RPB11, ALG6, YSP3, SGT2, SLG1, TIR2, AUS1, YOR013W, YOR015W, ROD1, YOR019W, SFM1, HST3, CIN5, DFG16, CYC2, HIR2, CKB2, YOR041C, CUE5, WHI2, IRC23, DBP5, STD1, ETT1,
TMC1, YOR053W, YOR055W, SGT1, ASE1, LPL1, YNG1, MSA1, ALG8, VAM10, NRT1, UFE1, ATX2, TCB1, YVC1, RKI1, YOR097C, KTR1, RAS1, OST2, YOR105W, INP53, PFY1, LEO1, IAH1,
RGA1, ORT1, YOR131C, ARP8, LSC1, YOR146W, MRPL23, RPB2, NFI1, PUP1, SME1, MTR10, PNS1, YRR1, SWT1, RPS28A, DCS2, GAC1, RPS30B, YOR186W, IES4, THI72, SLK19, MCA1, YOR199W,
MRM1, HIS3, RET1, PTP2, STE4, SPR2, AIM41, YOR218C, STE13, RCN2, ODC2, ISU2, WTM1, MKK1, KIN4, IRC13, DFR1, HES1, ABP140, PUS7, YOR248W, CLP1, CDC31, RPT4, YOR268C,
MOD5, RIM20, CAF20, YOR277C, HEM4, RFM1, FSH3, YOR282W, RRP36, MPD1, SNF2, YOR296W, MBF1, RAX1, MCH5, SLY41, YOR309C, NOP58, SPS4, SFG1, FAA1, GNT1, YOR325W, SNC2, PDR10,
YOR331C, YOR333C, MRS2, YOR338W, TYE7, YOR345C, TFB6, GDS1, CIR2, PRE10, PIP2, YOR364W, YOR365C, RPS12, GPB1, AMF1, YOR379C, RDR1, FIT2, FIT3, FEX1, PAU21, SAM3, SAM4, ATP15,
KAR9, PLC1, DIP5, KEL3, VIK1, ATG41, RPL36B, GAL4, SRP68, IQG1, HSP82, YPL238C, SUI3, ENV7, USV1, ALG5, MMT2, FLC1, SAR1, YPL216W, CBP3, THI6, PUS1, NIP7, TYW1,
CSM4, YPL197C, OXR1, RSA1, MIY2, MF(ALPHA)1, UIP4, TCO89, TRE1, COX10, MLH3, YPL162C, BEM4, PRM4, RAD53, RRD2, POC4, YPL142C, MKK2, UME1, GIP3, YPL136W, ISU1, SPO19, TAF14,
TBF1, HHO1, NAN1, KAP120, TFB2, DBP1, MRP51, YPL114W, YPL102C, ATG21, NOG1, RLM1, YPL088W, SEN54, GPI2, GCR1, YTA6, UBP16, YPL071C, MUK1, YPL068C, TIM50, ALD6, MFM1, GRX5,
PDR12, LGE1, LEE1, ARL3, SGF11, SSN3, MRX11, ISM1, YFS1, SVL3, PHO85, TRM44, SUV3, ERG10, RMI1, ECM23, ULP1, IRC15, RQC2, AEP3, CIT3, YPR003C, ICL2, REC8, HAA1,
RPA135, MRX21, DSS4, RLF2, MCM4, AGC1, SDD4, YME1, CCL1, ATH1, CSR2, HTS1, ARP7, VMA13, TIP41, RPL43A, THP3, TAH18, ATG11, YPR050C, SMK1, SEC8, YPR059C, FCY1, YPR063C,
ISA2, MED1, YPR077C, MRL1, YPR084W, VPS69, YPR089W, YPR092W, ASR1, MRPL51, PRE2, YTH1, ALE2, RRG8, YLH47, ANT1, RPS23B, MSS18, YPR136C, MEP3, TAZ1, KAR3, YPR142C, ASN1, YPR146C,
YPR150W, SUE1, URN1, MAY24, PIN3, NCA2, CUR1, KRE6, GPH1, TIF3, MRP2, MET16, NUT2, CSA1, DPB2, HDA3, DPM1, GDB1, RPO26, YPR196W, ARR2, YPR203W, Q0010, COX1, AI2,
AI5_ALPHA, ATP6, VAR1, Q0143, Q0144, SCEI, Q0255, Q0297, YAL056C-A, PEX22, AIM2, PTA1, CLN3, CDC19, FUN19, PRP45, SNC1, MYO4, SAW1, PMT2, FUN30, PSK1, TPD3, NTG1, SYN8,
CYS3, SWC3, FUN14, SSA1, VPS8, ERP1, KIN3, PAU7, UIP3, YAT1, YAR053W, YAR066W, YAR068W, PHO11, YBL111C, MIX23, SRO77, PKC1, RTG3, SFT2, BRN1, YBL096C, MRX3, MRP21, TEL1,
HOI1, YBL077W, KTI11, PRS4, UBP13, KIP1, SHP1, YBL053W, MOH1, RRT1, EDE1, COR1, ECM13, FUI1, PRE7, YBL036C, STU1, RIB1, PET9, YBL028C, RRN10, PIM1, HAP3, POP8, FUS3,
ACH1, FMT1, YBL012C, SCT1, LAA2, HIR1, UTP20, HTA2, HTB2, RER2, COQ1, GPI18, UGA2, DSF2, IPP1, MNN2, GAL10, POA1, CHS3, OLA1, ETR1, YPK3, CDS1, RKM3, RPL4A,
EDS1, CSG2, SCO1, CHS2, ATP3, FIG1, FAT1, CST26, QDR3, TCM62, GIP1, ZTA1, RPS11B, RFS1, PRP6, NRG2, TAT1, RDH54, PFF1, RPG1, UBC4, AAC3, YBR085C-A, RFC5, KHA1,
TOK1, SIP4, ARG3, TAX4, ARP4, PRY1, ARG2, YJL070C, UTP18, YJL068C, MPM1, COA3, LOG1, PEP8, MTR4, UBX6, YJL043W, MHP1, NSP1, LOH1, SNX4, TAD2, KAR2, HCA4, BET4,
MAD2, VPS53, YPL276W, FDH2, YPR204W, YAR009C, YCL074W, YCL075W, YDR034C-C, YDR316W-B, YDR316W-A, YDR365W-A, LYS20, YER160C, YER053C-A, YER138C, YFL002W-A, YGR161C-D, YGR027W-B, YAR010C, YGR027W-A, YGR109W-B, YGR109W-A, YHL009W-B, YIL171W,
YJR027W, YJR026W, YLR157C-B, HSK3, YLR227W-A, ERI1, YML040W, GIP2, YNL284C-A, YOL103W-B, YOR142W-B, YRF1-8, YPR158C-D, YPL060C-A, YPR137C-A, YBL005W-A, YBL101W-B, YBR012W-B, YDR210C-D, YDR261C-D, YDR261W-A, YHR214C-C, YML045W-A, YMR050C, YOR192C-B,
YPR158W-B, YKR035C, YLL047W, YLL044W, YLR154W-A

Microarray analysis - WT vs TF Deletion (indirect evidence; Salin 2008, PMID 18627600). Strain BY4742. Condition: Grown in YPD medium at 30 ºC to and A600 of 0.5. Transcription factor gene deletion. Genes negatively regulated (1885):
YAL066W, YAL065C, TDA8, NHP6B, TIM12, PHO5, MMS4, YBR099C, FES1, EXO84, VID24, SND3, IML3, AIM3, YSA1, RAD16, TKL2, MRPL36, ATG14, OPY1, SHE3, HSL7, YBR134W, ATG42, BMT2,
ADH5, MRPS9, YSW1, ARA1, TBS1, RPB5, CDC28, UBS1, NPL4, SEC66, ECM31, YBR178W, FZO1, DTR1, NTC20, RPS9B, YBR191W-A, RIM2, MED8, YBR197C, KTR4, BEM1, DER1, MCM7, FTH1,
ERV15, AME1, SDS24, YBP1, PYC2, TDP1, YBR224W, YBR226C, OM14, SWC5, PBP2, DAD3, ARC40, VVS1, GPX2, ISW1, ENP1, HIS7, SRB6, TRS20, MTC4, RCF3, RIB5, REI1, SLM6,
HSM3, YBR284W, HAB1, MAL32, PAU24, FYV5, MIC10, PRD1, KAR4, PBN1, MGR1, GFD2, GRX1, LSB5, STE50, HBN1, FRM2, YCL023C, NFS1, GBP2, CWH36, CDC10, YCR006C, RVS161, ADP1,
POL4, YCR018C-A, MAK31, HSP30, RHB1, SNT1, BUD5, YCR041W, PER1, RRT12, YCR049C, THR4, TVS1, CPR4, FUB1, YCR085W, YCR090C, KIN82, CDC39, CDC50, HMRA2, GIT1, YCR099C, YCR101C, PAU3,
YDL247W-A, THI13, YDL241W, ADY3, GYP7, MFG1, SSB1, YDL221W, RRI1, GDH2, PRR2, NOP6, SHR3, YDL211C, UGA4, CWC2, GLE1, YCX1, RTN2, ACK1, TRM8, YDL199C, SNF3, ARF1, RBS1,
PPH22, RPL41A, MRX19, DLD2, GID12, DLD1, SFA1, YDL162C, DHH1, CMR1, CRD1, RPO21, SCM3, RGT2, SRF1, CDC53, YDL124W, EXP1, YDL118W, IWR1, TMA17, NSE4, QRI7, DUN1, PMT1,
YDL094C, SRP14, LUC7, YDL085C-A, RPP1A, MRK1, VAM6, BRE1, AHK1, YDL071C, BDF2, YDL068W, RAD59, LHP1, STP4, SIR2, ARP2, MRX9, RTK1, DIA3, YDL023C, GPD1, GPM2, RPN4, OSH2,
NOP1, GRX6, PTC1, ATP16, RCR2, SNQ2, YDR015C, KCS1, ATG31, RPS11A, PST2, LYS14, ARO3, ENA1, NRG1, HEM12, DET1, DBF4, PST1, YOS9, TGL2, RPS13, SNF11, TFB5, VTC5,
YDR102C, SPO71, TRS85, FOB1, ALT2, APC4, VBA4, KIN1, YDR131C, CCW22, VPS61, DOP1, CTH1, RPA14, SAC3, HSP42, SUP35, ARG82, RSM24, PLP1, SND1, CCT6, SLY1, YDR193W, MSS116,
CAB5, VPS64, MSC2, EBS1, CPP2, RAD9, SPR28, YDR220C, GTB1, COX20, PRP42, PRP28, TRS23, RMD5, CTA1, RKM4, HSP78, YAP6, SWM1, AKR1, MSW1, GLO2, PMP3, RNH202, RRP45,
GCN2, INM2, NSE3, HRQ1, DPL1, HDA2, MHR1, ATP5, CPR5, PMT7, GIC2, TFB1, IPK1, MCM21, ASP1, TIM11, UTP4, YSP2, PEX3, RQC1, MRX8, YDR340W, YDR341C, HXT7, MRP1,
SBE2, YPQ2, TRR1, TRP4, CNL1, GGA1, CDC40, MOR1, KEI1, CTS2, FRQ1, ARH1, ATP17, LSM6, SDH6, ARO10, RVS167, SHE9, SXM1, SIZ1, RRP17, ARO80, RPN9, TIF35, NPL3,
PPZ2, DOT1, YDR444W, ECM11, RPS17B, ADA2, NHX1, TOM1, STP1, RMT2, YDR467C, RPL27B, TRS31, JIP4, YDR476C, PHO8, VPS52, VPS60, RIB3, MZM1, RSM28, VPS3, LCD1, PLM2, GIN4,
SDH7, EMI1, GRX2, YDR514C, SLF1, AGE1, APA2, CAB1, STL1, YRF1-1, YEL077C, DLD3, DSF1, HXT13, YEL067C, CAN1, NPR2, CIN8, PRB1, RPL12A, MAK10, AFG1, FRD1, GLY1, YEL045C,

Regulon: PDR1 regulon
Systematic name: YGL013C
Product: drug-responsive transcription factor PDR1
